Siroheme biosynthesis in Pseudomonas syringae pv. tomato (strain ATCC BAA-871 / DC3000)

Class: Porphyrin-containing compound metabolism

Sub-pathway: precorrin-2 from uroporphyrinogen III
Step 1 of 1: Siroheme synthase, gene cysG (PSPTO_3344), UniProt Q87ZT0, EC 2.1.1.107, 1.3.1.76, 4.99.1.4
  uroporphyrinogen III + 2 S-adenosyl-L-methionine = precorrin-2 + 2 S-adenosyl-L-homocysteine + H(+) [RHEA:32459]
  precorrin-2 + NAD(+) = sirohydrochlorin + NADH + 2 H(+) [RHEA:15613]
  siroheme + 2 H(+) = sirohydrochlorin + Fe(2+) [RHEA:24360]
  Evidence for the pathway: by sequence model

Sub-pathway: sirohydrochlorin from precorrin-2
Step 1 of 1: Siroheme synthase, gene cysG (PSPTO_3344), UniProt Q87ZT0, EC 2.1.1.107, 1.3.1.76, 4.99.1.4
  uroporphyrinogen III + 2 S-adenosyl-L-methionine = precorrin-2 + 2 S-adenosyl-L-homocysteine + H(+) [RHEA:32459]
  precorrin-2 + NAD(+) = sirohydrochlorin + NADH + 2 H(+) [RHEA:15613]
  siroheme + 2 H(+) = sirohydrochlorin + Fe(2+) [RHEA:24360]
  Evidence for the pathway: by sequence model

Sub-pathway: siroheme from sirohydrochlorin
Step 1 of 1: Siroheme synthase, gene cysG (PSPTO_3344), UniProt Q87ZT0, EC 2.1.1.107, 1.3.1.76, 4.99.1.4
  uroporphyrinogen III + 2 S-adenosyl-L-methionine = precorrin-2 + 2 S-adenosyl-L-homocysteine + H(+) [RHEA:32459]
  precorrin-2 + NAD(+) = sirohydrochlorin + NADH + 2 H(+) [RHEA:15613]
  siroheme + 2 H(+) = sirohydrochlorin + Fe(2+) [RHEA:24360]
  Function: Multifunctional enzyme that catalyzes the SAM-dependent methylations of uroporphyrinogen III at position C-2 and C-7 to form precorrin-2 via precorrin-1. Then it catalyzes the NAD-dependent ring dehydrogenation of precorrin-2 to yield sirohydrochlorin. Finally, it catalyzes the ferrochelation of sirohydrochlorin to yield siroheme.
  Evidence for the pathway: by sequence model
